MNXR118429: hydroperoxy fatty acid reductase

Reaction: hydroperoxy fatty acid (MNXM56799) + NADPH (MNXM738702) = a hydroxy-fatty acid (MNXM56821) + NADP(+) (MNXM5) + H2O (WATER)
Not balanced or not checked.
EC numbers: 1.11.1.22 (hydroperoxy fatty acid reductase)

The same reaction in each source database:
- MetaCyc RXN-13944: a hydroperoxy fatty acid + NADPH + H+ => a hydroxylated fatty acid + H2O + NADP+
